pentabromodiphenyl ether
Platichthys flesus, Comparative Toxicogenomics Database, MeSH C086401

Pentabromodiphenyl ether results in decreased expression of mRNA:
- AAMDC, ABCB1, ACAD8, ACP5, ADRM1, AK3, ALKBH1, AMPD1, ANXA1, AP3S1, APOA4, APTX, ARID1A, ARRDC3, ASTL, BCL2L13, BIRC5, C11ORF68, C5ORF22, CANX, CCDC34, CCL14, CCL8, CD209, CD40, CDK2AP1, CENPQ, CMBL, COMMD7, CPTP, CUX1, CYCS, DDIT4L, DHX29, DNAH7, DNAJB1, DNAJC4, DNPEP, DPM1, DPP3, DYNC2LI1, EEA1, EIF4E, EMP3, ESRP1, FAM83D, FASTKD3, FLNC, GFI1B, GPR148, GPT2, GUCA2A, GUK1, H3F3C, HAMP, HHATL, HOXC9, IFIT1, IL16, IL8, IMPA1, ING5, IRF8, ITGA5, JAK2, KAT6B, KATNBL1, KLHL13, KRT17, LDHA, LIN52, LOX, MAD2L1, MAPK12, MED14, MRC2, MRPL4, MSMB, MTHFD2, MYCBP, MYO9B, NCF2, NCF4, NFATC2IP, NQO1, NT5C1B, NT5C2, NUP35, NUSAP1, P3H2, PDLIM1, PHF19, PINLYP, PKP3, PLEK, PLEKHO2, PNPO, POP5, PPP1R1C, PSMB7, PSMG1, PUDP, PXN, RAB8B, RADIL, RASL11B, RBM12, RERE, RFC5, RIN2, RNF44, RPS27, RSPH9, SEC61A2, SEPTIN5, SLC1A4, SLC22A7, SLC2A1, SLC2A11, SLC36A4, SLC4A2, SLC6A19, SRRM4, STAT1, SULT2B1, SUSD1, SYNRG, TANK, TEP1, TFCP2L1, TLR5, TNFAIP2, TNFSF13B, TNRC6C, TOMM40, TP53, TRDN, TRIM16, TRIP13, TRUB2, UFD1, USP21, USP40, VPS52, WDR91, ZBTB5, ZNF585B, ZNF609, ZWINT (PMID 23948077)

Pentabromodiphenyl ether results in increased expression of mRNA:
- ABTB2, ADH5, AKR7A2, ALAS1, ASTL, ATG3, ATIC, ATP5F1C, BLVRA, CALM3, CALR, CASP3, CASP8, CCL14, CD3G, COG4, COPB1, COX14, COX8A, CPN1, CPVL, CS, CTNS, CTRB1, CTSA, CTSS, CYP1A1, CYP7B1, DARS1, DDX6, DECR2, DENR, DNPH1, DRG1, EEF1D, EIF2S3, EIF4G2, ETV6, FAM13A, FTCD, GADD45A, GFM1, GNB1, GOLT1A, HAL, HBE1, HDAC1, HEXB, HMCN1, HNRPM, HP, HSD3B7, HTRA2, IDH1, IDH2, IFI27, IL6R, IPO9, KNG1, KRAS, KYNU, LBP, LMAN1, LRG1, MAGOH, MLXIPL, MMP9, NCCRP1, ND3, NDUFA6, NDUFB10, NDUFS4, NLRC3, PAK2, PDCD4, PDCD6, PDIA4, PGD, PLPP1, POMP, PPP1R3C, PSMA1, PSMA8, PSMB4, PSMB5, PSMB9, PSMC5, PSMC6, PSMD3, RAB9A, RTRAF, SARAF, SHMT1, SLC2A2, SMAP1, SMURF1, SOD1, SPCS3, STEAP4, SUCLG1, TARDBP, TGM2, TIMM21, TM4SF5, TMED10, TMEM208, TMPRSS2, TUBA1A, TUBB4B, TXNL1, TYMP, UBE2L3, UBL5, VKORC1L1, WTAP, ZW10 (PMID 23948077)

Pentabromodiphenyl ether affects the expression of mRNA:
- FTH1, HBZ (PMID 23948077)
